One subsystem of OptFlux repository model iCM925, a genome-scale metabolic model of an organism that the file does not name: 7 reactions and 9 genes.

1. Alcohol dehydrogenase (glycerol), EC 1.1.1.21, 1.1.1.72
   glyc + nad -> glyald + h + nadh  (cytoplasm)
   Genes: Cbei_4552 or Cbei_4933

2. GLYCDH
   glyald + h2o + nad -> glyc-R + 2 h + nadh  (cytoplasm)
   Genes: Cbei_0727 or Cbei_1953

3. Alcohol dehydrogenase  glycerol  NADP, EC 1.1.1.2, 1.1.1.21, 1.1.1.372
   glyc + nadp -> glyald + h + nadph  (cytoplasm)
   Genes: Cbei_0544

4. Glycerol dehydrogenase, EC 1.1.1.6
   glyc + nad -> dha + h + nadh  (cytoplasm)
   Genes: Cbei_2753

5. Dihydroxyacetone kinase, EC 2.7.1.29
   atp + dha -> adp + dhap + h  (cytoplasm)
   Genes: Cbei_2148

6. Glycerol kinase, EC 2.7.1.30
   atp + glyc -> adp + glyc3p + h  (cytoplasm)
   Genes: Cbei_4509

7. UDPG3g12dgrGT_CB
   3g12dgr_CB + udpg -> dgdcg_CB + h + udp  (cytoplasm)
   Genes: Cbei_0400

Genes: Cbei_4552, Cbei_4933, Cbei_0544, Cbei_2148, Cbei_0727, Cbei_1953, Cbei_2753, Cbei_4509, Cbei_0400

Subsystem: Glycerolipid metabolism